EC 3.4.21.107: peptidase Do (BRENDA) (part 5 of 5)
Reaction: acts on substrates that are at least partially unfolded. The cleavage site P1 residue is normally between a pair of hydrophobic residues, such as Val-/-Val

Protein in Saccharomyces cerevisiae: diverse strains, overview, YNM3 gene [Tong 2006]; studied in [Belanger 2009]
Natural substrates and products in Saccharomyces cerevisiae: Faa1p + H2O -> ? (direct interaction of Faa1p with the Omi/HtrA protease orthologue Ynm3p alters lipid homeostasis, Ynm3p modulates fatty acid metabolism and gene regulation through negative regulation of ACSL activity, overview) [Tong 2006]
Function in Saccharomyces cerevisiae: malfunction (lack of nuclear localisation of Nma111p causes late onset of cell death during chronological ageing) [Belanger 2009]; physiological function (Nma111p functions as a nuclear serine protease that is necessary for apoptosis under cellular stress conditions, such as elevated temperature or treatment of cells with hydrogen peroxide to induce cell death. The nuclear localisation of Nma111p is required for its function in response to oxidative stress) [Belanger 2009]
Localisation in Saccharomyces cerevisiae: nucleus (Nma111p does not shuttle between the nucleus and cytoplasm) [Belanger 2009]
Variants in Saccharomyces cerevisiae: disruption of the YNM3 gene encoding Ynm3p results in increased fatty acid uptake, triglyceride accumulation, and reduced expression of the fatty acid-responsive OLE1 gene encoding the essential DELTA9-acyl-CoA desaturase, as well as in increased Faa1p and Faa4p ACSL activities, strain-specific phenotypes associated with deletion of YNM3 include the inability to grow on non-fermentable carbon sources and altered cellular morphology, overview [Tong 2006]
Cloning in Saccharomyces cerevisiae: co-expression of Faa1p with Omi/HtrA in the yeast two-hybrid system, interaction analysis, overview [Tong 2006]
Names used in Saccharomyces cerevisiae: Omi/HtrA protease orthologue Ynm3p [Tong 2006]; YNL123w [Tong 2006]; Nma111p (contains an HtrA-like serine-protease domain) [Belanger 2009]

Protein in Bacillus anthracis: studied in [Chitlaru 2011]; A0A2B6C4K2 [Israeli 2019]
Function in Bacillus anthracis: malfunction (disruption of the high temperature requirement A gene affects significantly the ability of the resulting mutants to withstand heat, oxidative, ethanol and osmotic stress, exhibit delayed proliferation, and show a decrease of over six orders of magnitude in virulence as compared with the parental wild type strain) [Chitlaru 2011]; physiological function (HtrA is a major virulence determinant of Bacillus anthracis) [Chitlaru 2011]; physiological function (the proteolytic activity of HtrA is essential for its N-terminal autolysis and subsequent release into the extracellular milieu, while the PDZ domain is dispensable for this process. The PDZ domain appears to be dispensable for most of the functions related to stress resilience as well as involvement of HtrA in assembly of the bacterial S-layer. The proteolytic activity, but not the PDZ domain, appears to be dispensable for the role of HtrA in mediating upregulation of the extracellular protease NprA under starvation stress. In a murine model of anthrax, the HtrA PDZ domain is dispensable for manifestation of Bacillus anthracis virulence) [Israeli 2019]
Localisation in Bacillus anthracis: extracellular [Israeli 2019]
Variants in Bacillus anthracis: generation of a truncated variant lacking the PDZ domain. Variant is abundantly secreted and processed [Israeli 2019]; S255A (mutation of the catalytic serine residue. Mutant protein does not undergo autolysis and much more abundant in the cellular fraction and almost undetected in its secreted form) [Israeli 2019]
Cloning in Bacillus anthracis: expression in Escherichia coli [Israeli 2019]
Names used in Bacillus anthracis: high temperature requirement A protease [Chitlaru 2011]; HtrA [Chitlaru 2011]

Protein in Synechocystis sp. PCC 6803: hhoA (P72780) [Dong 2016]; hhoA (P72780), htrA (P73354), hhoB (P73940) (hhoA (P72780): isoform HhoA; htrA (P73354): isoform HtrA; hhoB (P73940): isoform HhoB) [Cheregi 2015]
Substrates and products in Synechocystis sp. PCC 6803: beta-casein + H2O -> (not stated) [Dong 2016]
Inhibitors (-) in Synechocystis sp. PCC 6803: Zinc presence of a zinc ion in the crystal strucutre, inhibitory above 0.1 mM [Dong 2016]
Function in Synechocystis sp. PCC 6803: physiological function (combined deletion of the Deg proteases Htra, HhoA and HhoB leads to the down-regulation of proteins related to the biosynthesis of outer cell layers and affects protein secretion. During the late growth phase of the culture, Deg proteases are secreted to the extracellular medium of the wild-type strain. Deletion of the three proteases influences the proteome and metabolome of the whole cell) [Cheregi 2015]
Localisation in Synechocystis sp. PCC 6803: extracellular (during the late growth phase of the culture, Deg proteases are secreted to the extracellular medium of the wild-type strain) [Cheregi 2015]
Crystal structure in Synechocystis sp. PCC 6803: structure of the hexameric HhoA in complex with the copurified peptide reveals the presence of three methionines in close proximity to the peptide-binding site of the PDZ domain. A zinc ion is accommodated within the central channel formed by a HhoA trimer. Neither calcium nor magnesium show affinity for HhoA [Dong 2016]
Cloning in Synechocystis sp. PCC 6803: expression in Escherichia coli [Dong 2016]
Names used in Synechocystis sp. PCC 6803: HhoA [Dong 2016, Cheregi 2015]; HhoB [Cheregi 2015]; HtrA [Cheregi 2015]

Protein in Lactococcus lactis: htrA (Q9LA06) (ssp. lactis strain IL1403) [Poquet 2000]; studied in [Sriraman 2008]
Natural substrates and products in Lactococcus lactis: role in extracellular proteolysis, proteolysis occurs during or after export to the cell surface, involved in the degradation of abnormal exported proteins [Poquet 2000]; Protein + H2O -> ? [Poquet 2000]
Substrates and products in Lactococcus lactis: autolysin AcmA + H2O -> ? [Poquet 2000]; Staphylococcus aureus nuclease Nuc precursor + H2O -> ? [Poquet 2000]
Source tissue in Lactococcus lactis: HtrA expression can be lowered by the suppression of the acid tolerance response (ATR) [Sriraman 2008]
Variants in Lactococcus lactis: htrA mutation in Lactococcus lactis (strain NZ9000htrA) leads to significant reduction of the efficiency of recombinant-protein secretion, as shown by recombinantly expressed streptokinase and nuclease in Lactococcus lactis [Sriraman 2008]
Application in Lactococcus lactis: molecular biology (instead of using an Lactococcus lactis htrA mutant, the reduction of the HtrA level in wild-type recombinant cultures of Lactococcus lactis by acid tolerace response (ATR) suppression may serve as a better strategy for the production of secreted recombinant proteins) [Sriraman 2008]
Names used in Lactococcus lactis: HtrA [Sriraman 2008]

Protein in Borreliella burgdorferi: BB_0104 (O51131) [Coleman 2013]
Substrates and products in Borreliella burgdorferi: basic membrane protein D + H2O -> ? [Coleman 2013]; casein-FITC + H2O -> ? [Coleman 2013]; chemotaxis signal transduction phosphatase CheX + H2O -> ? [Coleman 2013]
Function in Borreliella burgdorferi: physiological function (enzyme is not able to complement an Escherichia coli DegP deletion mutant) [Coleman 2013]
Localisation in Borreliella burgdorferi: periplasm (enzyme occurs both membrane-bound and soluble) [Coleman 2013]
Variants in Borreliella burgdorferi: S198A (loss of proteolytic activity) [Coleman 2013]
Cloning in Borreliella burgdorferi: expression in Escherichia coli [Coleman 2013]
Application in Borreliella burgdorferi: medicine (late stage Lyme disease patients, as well as infected mice and rabbits develop a robust antibody response to HtrA, indicating that it is a B-cell antigen) [Coleman 2013]
Names used in Borreliella burgdorferi: BB_0104 [Coleman 2013]

Protein in Burkholderia cenocepacia: a member of the Burkholderia cepacia complex, strains J2315 and K56-2 [Flannagan 2007]
Natural substrates and products in Burkholderia cenocepacia: the enzyme plays a role in the Burkholderia cenocepacia stress response, HtrABCAL2829 is required for growth of Burkholderia cenocepacia upon exposure to osmotic stress by NaCl or KCl, and thermal stress at 44°C [Flannagan 2007]
Localisation in Burkholderia cenocepacia: periplasm (the N-terminal leader of the HtrA protease is required for export to the periplasmic space) [Flannagan 2007]
Variants in Burkholderia cenocepacia: insertional inactivation of the six-gene cluster in chromosome 1 including gene htrA by recombination with a suicide plasmid, pGPOMEGATp, genetic analyses and complementation studies, overview, inactivation of the htrA gene is associated with a bacterial survival defect in vivo in a rat agar bead model of chronic lung infection [Flannagan 2007]; S245A (site-directed mutagenesis, and deletion of the HtrABCAL2829 PDZ domains result in an inactive mutant) [Flannagan 2007]
Cloning in Burkholderia cenocepacia: a six-gene cluster in chromosome 1 encoding a two-component regulatory system and an HtrA protease [Flannagan 2007]
Names used in Burkholderia cenocepacia: BCAL2829 [Flannagan 2007]; HtrA [Flannagan 2007]; HtrA protease [Flannagan 2007]

Protein in Bordetella pertussis: studied in [Baud 2009]
Natural substrates and products in Bordetella pertussis: filamentous haemagglutinin precursor + H2O -> ? (DegP contributes to degrading the filamentous haemagglutinin precursor when it is blocked intracellularly) [Baud 2009]
Substrates and products in Bordetella pertussis: casein + H2O -> ? [Baud 2009]
Function in Bordetella pertussis: malfunction (Bordetella pertussis lacking the periplasmic chaperone/protease DegP has a strong growth defect at 37°C, and the integrity of its outer membrane is compromised) [Baud 2009]; physiological function (DegP is critical for growth and for membrane integrity of Bordetella pertussis at 37°C. The chaperone activity of DegP markedly alleviates the periplasmic stress, DegP chaperones the extended filamentous haemagglutinin polypeptide in the periplasm and is thus involved in the two-partner secretion pathway) [Baud 2009]
Localisation in Bordetella pertussis: periplasm [Baud 2009]
Variants in Bordetella pertussis: S237A (protease-inactive mutant) [Baud 2009]
Cloning in Bordetella pertussis: expressed in Escherichia coli BL21(DE3) cells [Baud 2009]
Names used in Bordetella pertussis: DegP [Baud 2009]

Protein in Pseudomonas aeruginosa: mucoid strain FRD1 and nonmucoid strain PAO1, gene mucD encoded in the algT-mucABCD operon [Wood 2006]
Natural substrates and products in Pseudomonas aeruginosa: MucD negatively regulates alginate production on genetic level, MucD-deficient strain show temperature-dependent alginate production, while MucD-containing strains do not, which is independent of MucD proteolytic activity, overview [Wood 2006]
Variants in Pseudomonas aeruginosa: S217A (MucD altered in the protease motif is defective in temperature resistance and alginate gene regulation) [Wood 2006]
Cloning in Pseudomonas aeruginosa: gene mucD is encoded in the algT-mucABCD operon, mapping of the transcriptional start site for a mucD promoter, PmucD within mucC, expression of S217A mutant single-copy gene mucD217 in strain PAO-derived mutant strains with defects in known regulators for alginate production [Wood 2006]
Names used in Pseudomonas aeruginosa: HtrA-like protease [Wood 2006]; the enzyme is a member of the the HtrA/DegP family of endoserine proteases [Wood 2006]; MucD [Wood 2006]

Protein in Rattus norvegicus: studied in [Bowden 2009]
Function in Rattus norvegicus: physiological function (HtrA3 plays an important role in ovarian development, granulosa cell differentiation and luteinization) [Bowden 2009]
Expression in Rattus norvegicus: up-regulated (HTRA3 expression is initiated on day 12 after birth and upregulated during ovarian maturation with the highest levels found in the mature cycling ovary) [Bowden 2009]
Source tissue in Rattus norvegicus: granulosa cell (the luteinizing granulosa cells of the corpus luteum express the highest levels of Htra3) [Bowden 2009]; ovary [Bowden 2009]
Names used in Rattus norvegicus: high-temperature requirement factor A [Bowden 2009]; HtrA3 [Bowden 2009]

Protein in Mammalia: studied in [Day 2002]
Natural substrates and products in Mammalia: involved in the degradation of damaged proteins, acts as protease, chaperone and regulator of apoptosis [Day 2002]; Protein + H2O -> ? [Day 2002]
Localisation in Mammalia: mitochondrion [Day 2002]
Subunits in Mammalia: trimer (does not form hexamers like the Escherichia coli protein) [Day 2002]
Names used in Mammalia: HtrA2 [Day 2002]

Protein in Listeria monocytogenes: studied in [Wilson 2006]
Natural substrates and products in Listeria monocytogenes: HtrA is involved in the stress response of several important Gram-negative, as well as gram-positive, pathogens, HtrA is required for efficient Listeria monocytogenes biofilm formation at high temperatures [Wilson 2006]
Variants in Listeria monocytogenes: a htrA-deletion mutant strain shows reduced biofilm formation at high temperatures and gain sensitivity to puromycin, overview [Wilson 2006]
Names used in Listeria monocytogenes: DegP [Wilson 2006]; HtrA [Wilson 2006]; the enzyme belongs to the highly conserved family of HtrA/DegP serine proteases [Wilson 2006]

Protein in Rickettsia sp.: studied in [Clausen 2002]
Natural substrates and products in Rickettsia sp.: Protein + H2O -> ? [Clausen 2002]
Substrates and products in Rickettsia sp.: amylase MalS + H2O -> ? [Clausen 2002]
Localisation in Rickettsia sp.: periplasm [Clausen 2002]
Names used in Rickettsia sp.: DegP [Clausen 2002]

Protein in Bacillus subtilis DR8806: studied in [Farhadian 2015]
Substrates and products in Bacillus subtilis DR8806: Bovine serum albumin + H2O -> ? (85% of the activity with casein) [Farhadian 2015]; casein + H2O -> ? [Farhadian 2015]; Gelatin + H2O -> ? (20% of the activity with casein) [Farhadian 2015]; N-acetyl-L-tyrosine ethyl ester + H2O -> N-acetyl-L-tyrosine + ethanol (51% of the activity with casein) [Farhadian 2015]

Protein in Yersinia enterocolitica: studied in [Pallen 1997]
Natural substrates and products in Yersinia enterocolitica: deletion mutant is unable to grow at an elevated temperature and to survive within macrophages after phagocytosis [Pallen 1997]; Protein + H2O -> ? [Pallen 1997]
Names used in Yersinia enterocolitica: HtrA2 [Pallen 1997]

Protein in Porphyromonas gingivalis: studied in [Yuan 2008]
Variants in Porphyromonas gingivalis: a htrA mutant, consisting of a truncated gene, demonstrates no significant difference to the W83 parent strain when subjected to high temperature and pH values from 3 to 11. Mutant shows increased sensitivity to H2O2. HtrA mutant shows increased invasion in KB cells and gingival epithelial cells. Microarray experiments indicate that a total of 253 genes are differentially regulated in the htrA mutant, including a group of stress-related genes. In animal experiments, a competition assay shows that the htrA mutant does not survive as well as the wild-type. Fewer mice infected with the htrA mutant die than mice infected with W83, suggesting that the htrA gene is virulence-related [Yuan 2008]
Application in Porphyromonas gingivalis: molecular biology (htrA gene in Porphyromonas gingivalis does not relate to stress conditions such as high temperature and pH, but rather to H2O2 stress. The htrA gene is important for virulence and survival in in vivo animal models) [Yuan 2008]
Names used in Porphyromonas gingivalis: HtrA [Yuan 2008]

Protein in Shigella flexneri: studied in [Hoy 2012]
Substrates and products in Shigella flexneri: E-cadherin + H2O -> ? (enzyme cleaves E-cadherin on host cells) [Hoy 2012]
Localisation in Shigella flexneri: membrane (membrane-associated) [Hoy 2012]
Variants in Shigella flexneri: S236A (inactive mutant) [Hoy 2012]

Protein in Borreliella burgdorferi ATCC 35210: BB_0104 (O51131) [Coleman 2013]
Substrates and products in Borreliella burgdorferi ATCC 35210: basic membrane protein D + H2O -> ? [Coleman 2013]; casein-FITC + H2O -> ? [Coleman 2013]; chemotaxis signal transduction phosphatase CheX + H2O -> ? [Coleman 2013]

Protein in Toxoplasma gondii: studied in [Lentini 2017]
Function in Toxoplasma gondii: physiological function (disruption of the DegP gene does not impact the parasite lytic cycle in vitro but affects virulence in mice. In a type I strain, DegP appears dispensable for the establishment of an infection, but removal of DegP in a type II strain dramatically impairs the virulence. Type II parasites lacking DegP activity kill immunodeficient mice as efficiently as the wild-type strain) [Lentini 2017]
Subunits in Toxoplasma gondii: x * 104000, calculated from sequence for full-length protein, x * 60000, mature C-terminal fragment, * 40000, mature N-terminal fragment, SDS-PAGE [Lentini 2017]
Names used in Toxoplasma gondii: DegP [Lentini 2017]

Protein in Campylobacter jejuni NCTC 11168: strain NCTC11168 [Brøndsted 2005]; studied in [Baek 2011]
Substrates and products in Campylobacter jejuni NCTC 11168: beta-casein + H2O -> ? [Baek 2011]

Protein in Clostridioides difficile: CD630_32840 (Q180C8) [Bakker 2014]
Function in Clostridioides difficile: physiological function (HtrA deletion mutant shows enhanced virulence in the Golden Syrian hamster model of acute Clostridium difficile infection. Deletion of HtrA shows a pleiotropic effect on the transcriptome of Clostridium difficile, including upregulation of the toxin A gene. The mutant shows reduced spore formation and adherence to colonic cells) [Bakker 2014]
Names used in Clostridioides difficile: CD630_32840 [Bakker 2014]

Protein in Listeria monocytogenes 10403S: studied in [Wilson 2006]
Natural substrates and products in Listeria monocytogenes 10403S: HtrA is involved in the stress response of several important Gram-negative, as well as gram-positive, pathogens, HtrA is required for efficient Listeria monocytogenes biofilm formation at high temperatures [Wilson 2006]

Protein in Mus musculus BALB/c: Balb/c mice [Gilicze 2007]
Natural substrates and products in Mus musculus BALB/c: HtrA is specific for mature mucosal mast cells [Gilicze 2007]

Protein in Escherichia coli E2348/69: degP (B7UIK8) [Hoy 2012]
Substrates and products in Escherichia coli E2348/69: E-cadherin + H2O -> ? (enzyme cleaves E-cadherin on host cells) [Hoy 2012]

Protein in Chlamydia pecorum / Chlamydia suis: studied in [Patel 2014]
Inhibitors (-) in Chlamydia pecorum / Chlamydia suis: N-(tert-butoxycarbonyl)-L-valyl-N-[(1R)-1-(diphenoxyphosphoryl)-2-methylpropyl]prolinamide (i.e. JO146. Inhibition during the replicative phase results in significant loss of viable infectious progeny) [Patel 2014]

Protein in Bacillus anthracis Vollum: studied in [Chitlaru 2011]

Protein in Clostridioides difficile 630: CD630_32840 (Q180C8) [Bakker 2014]

Protein in Helicobacter pylori G27: htrA (B5Z6H5) [Neddermann 2019]

References:
[Clausen 2002] Clausen, T.; Southan, C.; Ehrmann, M. The HtrA family of proteases: implications for protein composition and cell fate (2002), Mol. Cell, 10, 443-455.
[Pallen 1997] Pallen, M.J.; Wren, B.W. The HtrA family of serine proteases (1997), Mol. Microbiol., 26, 209-221.
[Poquet 2000] Poquet, I.; Saint, V.; Seznec, E.; Simoes, N.; Bolotin, A.; Gruss, A. HtrA is the unique surface housekeeping protease in Lactococcus lactis and is required for natural protein processing (2000), Mol. Microbiol., 35, 1042-1051.
[Day 2002] Day, C.L.; Hinds, M.G. HtrA-a renaissance protein (2002), Structure, 10, 737-739.
[Brøndsted 2005] Brøndsted, L.; Andersen, M.T.; Parker, M.; Jorgensen, K.; Ingmer, H. The HtrA protease of Campylobacter jejuni is required for heat and oxygen tolerance and for optimal interaction with human epithelial cells (2005), Appl. Environ. Microbiol., 71, 3205-3212.
[Wilson 2006] Wilson, R.L.; Brown, L.L.; Kirkwood-Watts, D.; Warren, T.K.; Lund, S.A.; King, D.S.; Jones, K.F.; Hruby, D.E. Listeria monocytogenes 10403S HtrA is necessary for resistance to cellular stress and virulence (2006), Infect. Immun., 74, 765-768.
[Flannagan 2007] Flannagan, R.S.; Aubert, D.; Kooi, C.; Sokol, P.A.; Valvano, M.A. Burkholderia cenocepacia requires a periplasmic HtrA protease for growth under thermal and osmotic stress and for survival in vivo (2007), Infect. Immun., 75, 1679-1689.
[Wood 2006] Wood, L.F.; Ohman, D.E. Independent regulation of MucD, an HtrA-like protease in Pseudomonas aeruginosa, and the role of its proteolytic motif in alginate gene regulation (2006), J. Bacteriol., 188, 3134-3137.
[Tong 2006] Tong, F.; Black, P.N.; Bivins, L.; Quackenbush, S.; Ctrnacta, V.; DiRusso, C.C. Direct interaction of Saccharomyces cerevisiae Faa1p with the Omi/HtrA protease orthologue Ynm3p alters lipid homeostasis (2006), Mol. Genet. Genomics, 275, 330-343.
[Gilicze 2007] Gilicze, A.; Kohalmi, B.; Pocza, P.; Keszei, M.; Jaeger, J.; Gorbe, E.; Papp, Z.; Toth, S.; Falus, A.; Wiener, Z. HtrA1 is a novel mast cell serine protease of mice and men (2007), Mol. Immunol., 44, 2961-2968.
[Sriraman 2008] Sriraman, K.; Jayaraman, G. HtrA is essential for efficient secretion of recombinant proteins by Lactococcus lactis (2008), Appl. Environ. Microbiol., 74, 7442-7446.
[Yuan 2008] Yuan, L.; Rodrigues, P.H.; Belanger, M.; Dunn, W.A.; Progulske-Fox, A. Porphyromonas gingivalis htrA is involved in cellular invasion and in vivo survival (2008), Microbiology, 154, 1161-1169.
[Belanger 2009] Belanger, K.D.; Walter, D.; Henderson, T.A.; Yelton, A.L.; OBrien, T.G.; Belanger, K.G.; Geier, S.J.; Fahrenkrog, B. Nuclear localisation is crucial for the proapoptotic activity of the HtrA-like serine protease Nma111p (2009), J. Cell Sci., 122, 3931-3941.
[Bowden 2009] Bowden, M.; Drummond, A.E.; Salamonsen, L.A.; Findlay, J.K.; Nie, G. Evolutionary conservation of mammalian HTRA3 and its developmental regulation in the rat ovary (2009), J. Exp. Zool. B Mol. Dev. Evol., 312, 701-713.
[Baud 2009] Baud, C.; Hodak, H.; Willery, E.; Drobecq, H.; Locht, C.; Jamin, M.; Jacob-Dubuisson, F. Role of DegP for two-partner secretion in Bordetella (2009), Mol. Microbiol., 74, 315-329.
[Baek 2011] Baek, K.T.; Vegge, C.S.; Skorko-Glonek, J.; Brondsted, L. Different contributions of HtrA protease and chaperone activities to Campylobacter jejuni stress tolerance and physiology (2011), Appl. Environ. Microbiol., 77, 57-66.
[Chitlaru 2011] Chitlaru, T.; Zaide, G.; Ehrlich, S.; Inbar, I.; Cohen, O.; Shafferman, A. HtrA is a major virulence determinant of Bacillus anthracis (2011), Mol. Microbiol., 81, 1542-1559.
[Bakker 2014] Bakker, D.; Buckley, A.M.; de Jong, A.; van Winden, V.J.; Verhoeks, J.P.; Kuipers, O.P.; Douce, G.R.; Kuijper, E.J.; Smits, W.K.; Corver, J. The HtrA-like protease CD3284 modulates virulence of Clostridium difficile (2014), Infect. Immun., 82, 4222-4232.
[Hoy 2012] Hoy, B.; Geppert, T.; Boehm, M.; Reisen, F.; Plattner, P.; Gadermaier, G.; Sewald, N.; Ferreira, F.; Briza, P.; Schneider, G.; Backert, S.; Wessler, S. Distinct roles of secreted HtrA proteases from gram-negative pathogens in cleaving the junctional protein and tumor suppressor E-cadherin (2012), J. Biol. Chem., 287, 10115-10120.
[Farhadian 2015] Farhadian, S.; Asoodeh, A.; Lagzian, M. Purification, biochemical characterization and structural modeling of a potential htrA-like serine protease from Bacillus subtilis DR8806 (2015), J. Mol. Catal. B, 115, 51-58.
[Patel 2014] Patel, P.; De Boer, L.; Timms, P.; Huston, W. Evidence of a conserved role for Chlamydia HtrA in the replication phase of the chlamydial developmental cycle (2014), Microbes Infect., 16, 690-694.
[Coleman 2013] Coleman, J.L.; Crowley, J.T.; Toledo, A.M.; Benach, J.L. The HtrA protease of Borrelia burgdorferi degrades outer membrane protein BmpD and chemotaxis phosphatase CheX (2013), Mol. Microbiol., 88, 619-633.
[Neddermann 2019] Neddermann, M.; Backert, S. How many protein molecules are secreted by single Helicobacter pylori cells Quantification of serine protease HtrA (2019), Cell. Microbiol., 21, e13022 .
[Dong 2016] Dong, W.; Wang, J.; Niu, G.; Zhao, S.; Liu, L. Crystal structure of the zinc-bound HhoA protease from Synechocystis sp. PCC 6803 (2016), FEBS Lett., 590, 3435-3442 .
[Israeli 2019] Israeli, M.; Elia, U.; Rotem, S.; Cohen, H.; Tidhar, A.; Bercovich-Kinori, A.; Cohen, O.; Chitlaru, T. Distinct contribution of the HtrA protease and PDZ domains to its function in stress resilience and virulence of Bacillus anthracis (2019), Front. Microbiol., 10, 255 .
[Cheregi 2015] Cheregi, O.; Miranda, H.; Gröbner, G.; Funk, C. Inactivation of the Deg protease family in the cyanobacterium Synechocystis sp. PCC 6803 has impact on the outer cell layers (2015), J. Photochem. Photobiol. B, 152, 383-394 .
[Lentini 2017] Lentini, G.; El Hajj, H.; Papoin, J.; Fall, G.; Pfaff, A.W.; Tawil, N.; Braun-Breton, C.; Lebrun, M. Characterization of Toxoplasma DegP, a rhoptry serine protease crucial for lethal infection in mice (2017), PLoS ONE, 12, e0189556 .